Type: protein
Organism: Homo sapiens

Targets:
[this protein] is a component of PAQosome co-chaperone complex (complex). PMID 30484152
[this protein] is a component of RNA Polymerase I (complex). PMID 22260999
[this protein] is a component of RNA Polymerase II (complex). PMID 9852112
[this protein] is a component of RNA Polymerase III (complex). PMID 12391170

Regulator: POLR2E
Identifier: P19388
Protein name: DNA-directed RNA polymerases I, II, and III subunit RPABC1